Organism: Helicobacter pylori (strain ATCC 700392 / 26695) (Campylobacter pylori)

Member: Fructose-1,6-bisphosphatase class 1, gene fbp (HP_1385), UniProt O25936, EC 3.1.3.11
  beta-D-fructose 1,6-bisphosphate + H2O = beta-D-fructose 6-phosphate + phosphate [RHEA:11064]
  Cofactors: Mg(2+)
  Location: Cytoplasm
  Evidence for the pathway: by sequence model
Member: Glucose-6-phosphate isomerase, gene pgi (HP_1166), UniProt O25781, EC 5.3.1.9
  alpha-D-glucose 6-phosphate = beta-D-fructose 6-phosphate [RHEA:11816]
  Location: Cytoplasm
  Evidence for the pathway: by sequence model
Member: Phosphoenolpyruvate synthase, gene ppsA (HP_0121), UniProt P56070, EC 2.7.9.2
  pyruvate + ATP + H2O = phosphoenolpyruvate + AMP + phosphate + 2 H(+) [RHEA:11364]
  Cofactors: Mg(2+)
  Function: Catalyzes the phosphorylation of pyruvate to phosphoenolpyruvate.
Member: L-serine dehydratase, gene sdaA (HP_0132), UniProt P56072, EC 4.3.1.17
  L-serine = pyruvate + NH4(+) [RHEA:19169]
  Cofactors: [4Fe-4S] cluster
Member: Triosephosphate isomerase, gene tpiA (HP_0194), UniProt P56076, EC 5.3.1.1
  D-glyceraldehyde 3-phosphate = dihydroxyacetone phosphate [RHEA:18585] PMID:17957775
  Location: Cytoplasm
  Evidence for the pathway: by sequence model

Pathway: gluconeogenesis (carbohydrate biosynthesis) in Helicobacter pylori (strain ATCC 700392 / 26695) (Campylobacter pylori).
